MNXR181200: alcohol dehydrogenase [NAD(P)+]

Reaction: H(+) + NADPH + (11R)-dihydroartemisinic aldehyde = presilphiperfolan-8beta-ol + NADP(+)
Mass and charge balanced.
Compounds:
- H(+) (MNXM1; mnx:PROTON), H, charge 1, SMILES [H+]
- NADPH (MNXM738702; chebi:57783), C21H26N7O17P3, charge -4, SMILES NC(=O)C1=CN([C@@H]2O[C@H](COP(=O)([O-])OP(=O)([O-])OC[C@H]3O[C@@H](N4C=NC5=C4N=CN=C5N)[C@H](OP(=O)([O-])[O-])[C@@H]3O)[C@@H](O)[C@H]2O)C=CC1
- (11R)-dihydroartemisinic aldehyde (MNXM9378; chebi:64691), C15H24O, charge 0, SMILES CC1=C[C@H]2[C@@H](CC1)[C@H](C)CC[C@H]2[C@@H](C)C=O
- presilphiperfolan-8beta-ol (MNXM4786; chebi:60968), C15H26O, charge 0, SMILES C[C@@H]1CC[C@H]2C(C)(C)C[C@]3(C)CC[C@@H]1[C@@]23O
- NADP(+) (MNXM5; chebi:58349), C21H25N7O17P3, charge -3, SMILES NC(=O)C1=CC=C[N+]([C@@H]2O[C@H](COP(=O)([O-])OP(=O)([O-])OC[C@H]3O[C@@H](N4C=NC5=C4N=CN=C5N)[C@H](OP(=O)([O-])[O-])[C@@H]3O)[C@@H](O)[C@H]2O)=C1
EC numbers: 1.1.1.71 (alcohol dehydrogenase [NAD(P)(+)])

The same reaction in each source database:
- ModelSEED rxn35864 (alcohol dehydrogenase [NAD(P)+]; ALCOHOL-DEHYDROGENASE-NADP+-RXN.c.metaexp.CPD-11441_CPD-7558_NADP_NADPH; alcohol dehydrogenase [NAD(P)]; alcohol:NAD(P)+ oxidoreductase; aldehyde reductase (NADPH/NADH); retinal reductase): NADP + Presilphiperfolan-8beta-ol = NADPH + H+ + (11R)-dihydroartemisinic aldehyde
